VHL and Beta-TrCP in the Ferroptosis signaling pathway
Dysregulation of ubiquitination modification in renal cell carcinoma. Hongjie You, et al. Front Genet. 2024;15(NA). PMC11693700, F4

The role of VHL and β-TrCP in the Ferroptosis signaling pathway. In VHL-deficient cells, HIF-2α is not ubiquitinated and degraded by VHL, leading to an increase in HILPDA expression and accumulation of PUFA, which in turn promotes the accumulation of lipid peroxides and triggers ferroptosis. TAZ can induce lipid peroxide accumulation and trigger ferroptosis through the EMP1-NOX4 pathway, while β-TrCP can ubiquitinate and degrade TAZ to terminate this process

Text mining of the figure suggests these Homo sapiens genes: VHL, BAP1, USP37
